Overview of myonuclear positioning
Morphogenesis of the somatic musculature in Drosophila melanogaster. Victoria K. Schulman, et al. Wiley Interdiscip Rev Dev Biol. ;4(4):313-334. PMC4456235, F4

Overview of myonuclear positioning. (a) In multinucleated myofibers (green), microtubules (black dotted lines) originate at the nuclear periphery (minus (−) ends) and extend outwards (plus (+) ends). Following myoblast fusion, Kinesin (pink) and Ensconsin (Ens, gray triangle) work together to separate adjacent myonuclei (white) by crosslinking microtubules and sliding them past one another. Kinesin forces also extend the leading edge of moving nuclei (white teardrop) while Dynein activity (dark blue) at the rear of the nucleus allows forward motion to complete a translocation step. Activation of the JNK signaling pathway (red, curved black arrows) phosphorylates (yellow) Sunday Driver (Syd, light blue rod), which facilitates Kinesin-dependent relocation of Dynein to the cell periphery. Rapsynoid (Raps, purple) anchors Dynein to the cell cortex, and cortical Dynein activity pulls microtubules and the attached nuclei closer to the muscle end. During these movements, CLIP-190 (orange) is necessary to support the integrity of the microtubule network by ensuring proper contact with the cell cortex. Straight thin black arrows denote the direction of motor protein activity. Large silver arrows highlight the direction of net force exerted on nuclei. (b) Within the perinuclear space (PS) of the nuclear envelope, SUN proteins (light green) in the inner nuclear membrane (INM) interact with KASH proteins (black, brown) in the outer nuclear membrane (ONM) to link the nucleoskeleton (light blue, Lamin) and the cytoskeleton (red, Actin) to anchor nuclei in place. It has also been proposed that SUN and KASH proteins may directly link the nucleus to the motor proteins, Kinesin (pink) and Dynein (blue).

Text mining of the figure suggests these Drosophila melanogaster genes: ps, sun, koi, klar
